RAD51B (Homo sapiens): relations recorded in Comparative Toxicogenomics Database
Pathway Commons computed the links between genes from records about chemicals. Many just mean that two genes share a chemical or a treatment in the cited papers.

RAD51B has its expression controlled by NOG [PMID 27188386].
RAD51B is affected by (-)-epigallocatechin 3-gallate [PMID 22079256]; 2,3,7,8-tetrachlorodibenzodioxine [PMID 22574217, 23864506]; 2-palmitoylglycerol [PMID 37199045]; Arsenic [PMID 25304211]; CGP 52608 [PMID 28238834]; Delta(9)-tetrahydrocannabinol [PMID 32272438]; Lasiocarpine [PMID 32234424]; N-Nitrosopyrrolidine [PMID 32234424]; N-acetyl-L-cysteine [PMID 33971260]; O-methyleugenol [PMID 32234424]; Ptaquiloside [PMID 22143989]; aflatoxin B1 [PMID 21641981, 30157460, 32234424]; all-trans-retinoic acid [PMID 33167477]; aristolochic acid A [PMID 33212167]; benzo[a]pyrene [PMID 20064835, 21632981, 25690898, 30157460]; benzo[e]pyrene [PMID 30157460]; bis(2-ethylhexyl) phthalate [PMID 31163220]; bisphenol A [PMID 27685785, 31601247]; bisphenol F [PMID 31601247]; butanal [PMID 26079696]; chromium(6+) [PMID 27793765]; cisplatin [PMID 27392435]; copper(II) sulfate [PMID 19549813]; dorsomorphin [PMID 27188386]; doxorubicin [PMID 27181935, 36634904].
RAD51B is affected by formaldehyde [PMID 23649840]; fulvestrant [PMID 31601247]; methapyrilene [PMID 30157460]; methylmercury chloride [PMID 28001369]; myristicin [PMID 24792648]; paracetamol [PMID 33971260]; potassium chromate [PMID 22079256]; sodium arsenite [PMID 25879800]; tris(2-butoxyethyl) phosphate [PMID 29024780]; urethane [PMID 28818685]; valproic acid [PMID 17963808, 23179753, 24535564, 24935251, 25979313, 26272509 and 1 more]; vorinostat [PMID 27188386].
RAD51B is in a complex with RORA.